brassinosteroid 6-oxygenase / brassinolide synthase
KEGG ortholog K12640
Symbol: CYP85A2, BR6OX2
EC: 1.14.14.179, 1.14.14.180

## Reactions catalysed
6-Deoxocastasterone + Oxygen + [Reduced NADPH---hemoprotein reductase] <=> 6alpha-Hydroxycastasterone + H2O + [Oxidized NADPH---hemoprotein reductase] (R07450)
6alpha-Hydroxycastasterone + Oxygen + [Reduced NADPH---hemoprotein reductase] <=> Castasterone + 2 H2O + [Oxidized NADPH---hemoprotein reductase] (R07451)
6-Deoxoteasterone + 2 Oxygen + 2 [Reduced NADPH---hemoprotein reductase] <=> Teasterone + 3 H2O + 2 [Oxidized NADPH---hemoprotein reductase] (R07455)
3-Dehydro-6-deoxoteasterone + 2 Oxygen + 2 [Reduced NADPH---hemoprotein reductase] <=> 3-Dehydroteasterone + 3 H2O + 2 [Oxidized NADPH---hemoprotein reductase] (R07457)
6-Deoxotyphasterol + 2 Oxygen + 2 [Reduced NADPH---hemoprotein reductase] <=> Typhasterol + 3 H2O + 2 [Oxidized NADPH---hemoprotein reductase] (R07458)
Castasterone + [Reduced NADPH---hemoprotein reductase] + Oxygen <=> Brassinolide + [Oxidized NADPH---hemoprotein reductase] + 2 H2O (R07471)
Teasterone + [Reduced NADPH---hemoprotein reductase] + Oxygen <=> 7-Oxateasterone + [Oxidized NADPH---hemoprotein reductase] + 2 H2O (R08840)
Typhasterol + [Reduced NADPH---hemoprotein reductase] + Oxygen <=> 7-Oxatyphasterol + [Oxidized NADPH---hemoprotein reductase] + 2 H2O (R08841)
6-Deoxocastasterone + 2 Oxygen + 2 [Reduced NADPH---hemoprotein reductase] <=> Castasterone + 3 H2O + 2 [Oxidized NADPH---hemoprotein reductase] (R10669)
6-Deoxocastasterone + 3 Oxygen + 3 [Reduced NADPH---hemoprotein reductase] <=> Brassinolide + 4 H2O + 3 [Oxidized NADPH---hemoprotein reductase] (R10682)
6-Deoxotyphasterol + 3 Oxygen + 3 [Reduced NADPH---hemoprotein reductase] <=> 7-Oxatyphasterol + 4 H2O + 3 [Oxidized NADPH---hemoprotein reductase] (R10683)
6-Deoxoteasterone + 3 Oxygen + 3 [Reduced NADPH---hemoprotein reductase] <=> 7-Oxateasterone + 4 H2O + 3 [Oxidized NADPH---hemoprotein reductase] (R10684)

## Pathways
Brassinosteroid biosynthesis (map00905)
Metabolic pathways (map01100)
Biosynthesis of secondary metabolites (map01110)

## Modules
Castasterone biosynthesis, plants, campesterol => castasterone (M00371)

## Functional classification
KEGG Orthology (KO) > Brite Hierarchies > Protein families: metabolism > Cytochrome P450
Enzymes > 1. Oxidoreductases > 1.14  Acting on paired donors, with incorporation or reduction of molecular oxygen > 1.14.14  With reduced flavin or flavoprotein as one donor, and incorporation of one atom of oxygen into the other donor > 1.14.14.179  brassinosteroid 6-oxygenase
Enzymes > 1. Oxidoreductases > 1.14  Acting on paired donors, with incorporation or reduction of molecular oxygen > 1.14.14  With reduced flavin or flavoprotein as one donor, and incorporation of one atom of oxygen into the other donor > 1.14.14.180  brassinolide synthase
Cytochrome P450 > Cytochrome P450, plant type > CYP85 family

## Genes in model organisms
Arabidopsis thaliana (thale cress): BR6OX2

## References
Shimada Y et al. Organ-specific expression of brassinosteroid-biosynthetic genes and distribution of endogenous brassinosteroids in Arabidopsis. Plant Physiol 131:287-97 (2003) doi:10.1104/pp.013029
Katsumata T et al. Arabidopsis CYP85A2 catalyzes lactonization reactions in the biosynthesis of 2-deoxy-7-oxalactone brassinosteroids. Biosci Biotechnol Biochem 72:2110-7 (2008) doi:10.1271/bbb.80192
